Pathway figure: Microrchidia CW-Type Zinc Finger 2, a Chromatin Modifier in a Spectrum of Peripheral Neuropathies
Paper: Microrchidia CW-Type Zinc Finger 2, a Chromatin Modifier in a Spectrum of Peripheral Neuropathies. Arnaud Jacquier, et al. Front Cell Neurosci. 2022;16:896854. PMC9203694, F5
Text mining of the figure suggests these Homo sapiens genes: ATM, PAK1, PARP1, MORC2, CDK1
Text mining of the figure suggests these Mus musculus genes: Atm, Pak1, Parp1, Coc, ac, Cdk1

Caption: Schematic representation of the key role of MORC2 in the DNA Damage Response (DDR). When DNA damage occurs, MORC2 undergoes several post translational modifications (on the left side) : Serine 739 phosphorylation through ATM/PAK1 pathway, dimerization and PARylation. All modifications allow ATPase-dependent chromatin remodeling and thus enable efficient DNA damage repair. MORC2 can also be acetylated on serine 787 favoring its interaction with the phosphorylation of histone H3 threonine 11 (H3T11P). This will lead to H3T11P dephosphorylation and CDK1 and cyclin B1 repression. G2/M checkpoint will be activated and promotes cell cycle arrest.
